FCGR1A
Organism: Homo sapiens
Protein name: High affinity immunoglobulin gamma Fc receptor I

Ligands in cell-cell communication lists:
1. HRG (Histidine-rich glycoprotein): listed by Baccin 2019 (via LIANA), CellTalkDB, ConnectomeDB2025, LIANA consensus, LRdb, NicheNet v2, OmniPath ligrecextra, Ramilowski 2015, connectomeDB2020, iTALK; secreted ligand; literature supported; PMID 10421785
2. CRP (C-reactive protein): listed by ConnectomeDB2025; PMID 18412163, 33790888
3. IL16 (Pro-interleukin-16): listed by NicheNet v1; predicted
4. PIK3CB (Phosphatidylinositol 4,5-bisphosphate 3-kinase catalytic subunit beta isoform): listed by NicheNet v1; predicted